Complex: Pho85p/Pcl10p complex
Organism: Saccharomyces cerevisiae S288C
Source: CYC2008 curated catalogue

Subunits:
- PCL10
- PHO85

Method: Affinity Capture-Western,Reconstituted Complex
References: PMID 10490639